Pathway figure: Calcium signaling pathway, with red font indicating target genes
Paper: Changes in microRNA expression in the brachial plexus avulsion model of neuropathic pain. Yuzhou Liu, et al. Int J Mol Med. 2018 Mar;41(3):1509-1517. PMC5819907, Figure 1
Candidate Homo sapiens genes, from OCR of the figure and alias matching: MCU, PLN, CAV2, CAV3, BCR, CD38

Caption: Calcium signaling pathway, with red font indicating target genes. The downregulation of Camk2b and Prkcg would inhibit cell proliferation. This figure was obtained using the KEGG PATHWAY mapping tool in the KEGG database (www.kegg.jp/dbget-bin/www_bget?map04020) and published with permission from Kanehisa Laboratories (–). KEGG, Kyoto Encyclopedia of Genes and Genomes.
